Reaction: adenosine 5'-phosphosulfate (MNXM1103086) + ATP (MNXM3) = P(1),P(4)-bis(5'-adenosyl) tetraphosphate (MNXM1103833) + sulfate (MNXM58)
Mass and charge balanced.

The same reaction in each source database:
- BiGG: P1,P4-Bis(5'-adenosyl) tetraphosphate + Sulfate = ATP C10H12N5O13P3 + Adenosine 5'-phosphosulfate
- KEGG: Adenylyl sulfate + ATP <=> Sulfate + P1,P4-Bis(5'-adenosyl)tetraphosphate
- ModelSEED: ATP + APS = Sulfate + H+ + AppppA

Names: APS:ATP adenylyltransferase; R01618; R_APATT; ATP adenylyltransferase
EC numbers: 2.7.7.53 (ATP adenylyltransferase)
Source identifiers: BiGG APATT, KEGG R01618, ModelSEED rxn01184, ModelSEED rxn35431
MetaNetX MNXR190688
